# Bepotastine
KEGG drug group DG01327

Class:
* Anti-allergic agent
* DG01557  Histamine receptor antagonist
* DG01482  Histamine receptor H1 antagonist

Members:
* D09705  Bepotastine (USAN/INN)
* D01654  Bepotastine besylate (USAN); Bepotastine besilate (JP17)  <JP/US>
